Data on one enzyme class from the literature (BRENDA) (part 2 of 2)
Reaction: geranyl diphosphate = (-)-alpha-pinene + diphosphate
Natural substrates and products in Paeonia lactiflora: geranyl diphosphate -> alpha-pinene + diphosphate [Ma 2016]
Substrates and products in Paeonia lactiflora: geranyl diphosphate -> alpha-pinene + diphosphate (stereochemistry of the product is not specified in the publication) [Ma 2016]; GC-MS analysis reaction product analysis. Enzyme PlPIN employs geranyl diphosphate as a specific substrate to produce a-pinene as a unique product [Ma 2016]
Metals and ions in Paeonia lactiflora: Mg2+ (required) [Ma 2016]
Function in Paeonia lactiflora: evolution (the enzyme belongs to the TPS enzyme superfamily, clade TPS-b, where it is clustered with monoterpene synthases) [Ma 2016]; physiological function (the terpene synthase PlPIN from Paeonia lactiflora catalyzes the conversion of geranyl pyrophosphate to alpha-pinene and is involved in the biosynthesis of paeoniflorin) [Ma 2016]
pH optimum in Paeonia lactiflora: 7 (assay at) [Ma 2016]
Temperature optimum in Paeonia lactiflora: 30 °C (assay at) [Ma 2016]
Cloning in Paeonia lactiflora: enzyme PlPIN, cloned from roots, DNA and amino acid sequence determination and analysis, sequence comparisons and phylogenetic analysis and tree, recombinant expression in Escherichia coli strain Transetta (DE3) [Ma 2016]
Substrates and products in Picea sitchensis: geranyl diphosphate -> (-)-alpha-pinene + diphosphate (product: products are (-)-alpha-pinene and (-)-beta-pinene, in a ratio of about 35:10) [McKay 2003]
Expression in Picea sitchensis: up-regulated (significant increase in transcript level in the leaders of lateral branches of weevil-attacked and mechanically wounded trees) [McKay 2003]
Source tissue in Picea sitchensis: branch [McKay 2003]
Cloning in Picea sitchensis: expression in Escherichia coli [McKay 2003]
Substrates and products in Artemisia annua: geranyl diphosphate -> (-)-alpha-pinene + diphosphate (product: products are (-)-alpha-pinene and (-)-beta-pinene, in a ratio of 6:94) [Lu 2002]
Expression in Artemisia annua: down-regulated (transcript levels are transiently reduced following mechanical wounding or fungal elicitor treatment) [Lu 2002]; under a photoperiod of 12 h/12 h (light/dark), the abundance of QH6 transcripts fluctuates in a diurnal pattern that ebbs around 3 h before daybreak, i.e. 9th h in the dark phase, and peaks after 9 h in light, i.e. 9th h in the light phase. The contents of (-)--pinene in juvenile leaves and in emitted volatiles also vary in a diurnal rhythm, correlating strongly with mRNA accumulation [Lu 2002]
Source tissue in Artemisia annua: leaf (juvenile leaf) [Lu 2002]
Substrates and products in Pinus banksiana: geranyl diphosphate -> (-)-alpha-pinene + diphosphate (product: 75.2% (-)-beta-pinene + 13.1% (-)-alpha-pinene) [Hall 2013]; geranyl diphosphate -> (-)-alpha-pinene + diphosphate (product: 77.9% (-)-alpha-pinene + 9.6% (-)-beta-pinene) [Hall 2013]
Cloning in Pinus banksiana: expression in Escherichia coli [Hall 2013]
Substrates and products in Pseudotsuga menziesii: geranyl diphosphate -> (-)-alpha-pinene + diphosphate (product: main products (-)-alpha-pinene and (-)-camphene, plus minor products 3-carene, beta-pinene, limonene) [Huber 2005]; no substrates: farnesyl diphosphate, geranygeranyl diphosphate [Huber 2005]
Substrates and products in Pinus contorta: geranyl diphosphate -> (-)-alpha-pinene + diphosphate (product: 76.6% (-)-alpha-pinene + 9.9% (-)-beta-pinene) [Hall 2013]
Cloning in Pinus contorta: expression in Escherichia coli [Hall 2013]

Enzyme: EC 4.2.3.119: (-)-alpha-pinene synthase.
Protein in Paeonia lactiflora: A0A0G3BIB7 (i.e. Paeonia albiflora) [Ma 2016]
Names used in Paeonia lactiflora: alpha pinene sythase [Ma 2016]; alpha-pinene sythase [Ma 2016]; cf. EC 4.2.3.121 [Ma 2016]; PlPIN [Ma 2016]
Protein in Picea sitchensis: Q6XDB5 [McKay 2003]
Names used in Picea sitchensis: mono-tps [McKay 2003]; TPS2 [McKay 2003]
Protein in Artemisia annua: QH6 (Q94G53) [Lu 2002]
Names used in Artemisia annua: QH6 [Lu 2002]
Protein in Pinus banksiana: TPS-(-)Bpin2 (R9QMW5), TPS-(-)Apin1 (R9QMY9) [Hall 2013]
Names used in Pinus banksiana: TPS-(-)apin1 [Hall 2013]; TPS-(-)bpin2 [Hall 2013]
Protein in Pseudotsuga menziesii: TPS1 (Q4QSN3) [Huber 2005]
Names used in Pseudotsuga menziesii: (-)-alpha-pinene/(-)-camphene synthase [Huber 2005]; TPS1 [Huber 2005]
Protein in Pinus contorta: TPS-(-)Apin1 (R9QMR3) [Hall 2013]
Names used in Pinus contorta: TPS-(-)apin1 [Hall 2013]

References:
[Lu 2002] Lu, S.; Xu, R.; Jia, J.W.; Pang, J.; Matsuda, S.P.T.; Chen, X-Y. Cloning and functional characterization of a beta-pinene synthase from Artemisia annua that shows a circadian pattern of expression (2002), Plant Physiol., 130, 477-486.
[Huber 2005] Huber, D.P.; Philippe, R.N.; Godard, K.A.; Sturrock, R.N.; Bohlmann, J. Characterization of four terpene synthase cDNAs from methyl jasmonate-induced Douglas-fir, Pseudotsuga menziesii (2005), Phytochemistry, 66, 1427-1439.
[McKay 2003] McKay, S.A.; Hunter, W.L.; Godard, K.A.; Wang, S.X.; Martin, D.M.; Bohlmann, J.; Plant, A.L. Insect attack and wounding induce traumatic resin duct development and gene expression of (-)-pinene synthase in Sitka spruce (2003), Plant Physiol., 133, 368-378.
[Hall 2013] Hall, D.; Yuen, M.; Jancsik, S.; Quesada, A.; Dullat, H.; Li, M.; Henderson, H.; Arango-Velez, A.; Liao, N.; Docking, R.; Chan, S.; Cooke, J.; Breuil, C.; Jones, S.; Keeling, C.; Bohlmann, J. Transcriptome resources and functional characterization of monoterpene synthases for two host species of the mountain pine beetle, lodgepole pine (Pinus contorta) and jack pine (Pinus banksiana) (2013), BMC Plant Biol., 13, 80.
[Ma 2016] Ma, X.; Guo, J.; Ma, Y.; Jin, B.; Zhan, Z.; Yuan, Y.; Huang, L. Characterization of a monoterpene synthase from Paeonia lactiflora producing alpha-pinene as its single product (2016), Biotechnol. Lett., 38, 1213-1219 .